Pathway figure: Association between Altered Oncogenic Signaling Pathways and Overall Survival of Patients with Metastatic Colorectal Cancer
Paper: Association between Altered Oncogenic Signaling Pathways and Overall Survival of Patients with Metastatic Colorectal Cancer. Yi-Hsuan Huang, et al. Diagnostics (Basel). 2021 Dec;11(12):2308. PMC8700603, F3
Automatic matches of the figure's words to Homo sapiens gene names (unchecked): RNF43, EGFR, FGFR1, RET, MGA, SFRP2, SFRP1, SFRP5, SFRP4, GSK3B, APC, MXD3, MXD4, MXD1, CBL, RAC1, MLXIP, PTPN11, MAX, ERBB2, FGFR2, MYCN, ROS1, MYC, MLX, CTNNB1, TCF7, TCF7L1, ERBB3, MYCL, MNT, FGFR3, ALK, ERRFI1, KRAS, MAPK1, AXIN2, AXIN1, TLE2, TLE3, TLE4, TLE1, ARAF, DKK4, DKK1, DKK2, DKK3, ERBB4, FGFR4, FLT3, SOS1, HRAS, MAP2K1, BRAF, STK11, RICTOR, KIT, NTRK1, NF1, PTEN, SMAD2, AKT2, TSC1, TSC2, RHEB, PDGFRA, IGF1R, NTRK2, RASA1, RIT1, SMAD4, ACVR2B

Caption: Alterations of signaling pathways in Taiwanese mCRC. Genomic alterations of the RTK-RAS (A), Wnt (B), PI3K (C), Myc (D), and TGF-β pathway (E). The color intensity represented the alteration frequency of pathway members. An arrow indicated an activation; a bar at the end of an edge indicated an inhibitory interaction.
